# S-Acetylthioethanolamine
KEGG compound C03537

Properties
* Formula: C4H9NOS
* Exact mass: 119.0405
* Mol weight: 119.19

Reactions
* Acetyl-CoA + Cysteamine <=> CoA + S-Acetylthioethanolamine (R03668, EC 2.3.1.11)

Cross-references
* PubChem: 6342
* ChEBI: 17853
* J-GLOBAL: J1.305.333B
